Pathway figure: Inhalable CLDCu potentiates cuproptosis and activates the cGAS-STING pathway for enhanced immunotherapy against lung metastasis
Paper: Nanomedicine leverages cuproptosis-mediated cGAS-STING activation to enhance antitumor immunity. Chunfei Li, et al. J Nanobiotechnology. 2026;24(NA). PMC13020109, F12

Caption: Inhalable CLDCu potentiates cuproptosis and activates the cGAS-STING pathway for enhanced immunotherapy against lung metastasis. (A) Synthesis procedure of CLDCu. (B) Schematic representation of CLDCu-mediated amplified cuproptosis and synergistic immunotherapy in vivo
